Organism: Chloroflexus sp. Y-400-fl
Source: RegPrecise 3
Regulator type: RNA regulatory element
Size: 12 genes in 3 operons
Method: comparative genomics reconstruction; positions are relative to the first gene's start codon

Regulated operons:
- metY-metX. Element: ACTCATCCAGAGCGG... at -212 (score 80). Genes: metY (Chy400_3740): O-acetylhomoserine sulfhydrylase (EC 2.5.1.49) / O-succinylhomoserine sulfhydrylase (EC 2.5.1.48); metX (Chy400_3741): Homoserine O-acetyltransferase (EC 2.3.1.31).
- mtnA-Chy400_3270-adk-Chy400_3268-ahcY-metK. Element: ATGCTCATCGAGATG... at -166 (score 84.1). Genes: mtnA (Chy400_3271): Methylthioribose-1-phosphate isomerase (EC 5.3.1.23); Chy400_3270: hypothetical protein; adk (Chy400_3269): putative Adenosine kinase (EC 2.7.1.20); Chy400_3268: oxidoreductase domain protein; ahcY (Chy400_3267): Adenosylhomocysteinase (EC 3.3.1.1); metK (Chy400_3266): S-adenosylmethionine synthetase (EC 2.5.1.6).
- metI-metF-map-Chy400_1578. Element: GCACTCATCCAGAGC... at -182 (score 67.5). Genes: metI (Chy400_1581): Cystathionine gamma-synthase (EC 2.5.1.48); metF (Chy400_1580): 5,10-methylenetetrahydrofolate reductase (EC 1.5.1.20); map (Chy400_1579): Methionine aminopeptidase (EC 3.4.11.18); Chy400_1578: hypothetical protein.

Regulon: SAM regulon
Biological process: Methionine biosynthesis
Effector: S-adenosylmethionine
Regulator family: RF00162
Regulog: SAM - Chloroflexia
